Pathway figure: Protective and detrimental roles of mitochondrial reactive oxygen species (mtROS) during infection
Paper: Mitochondrial Reactive Oxygen Species: Double-Edged Weapon in Host Defense and Pathological Inflammation During Infection. Prashanta Silwal, et al. Front Immunol. 2020;11:1649. PMC7457135, F1
Candidate Homo sapiens genes, from OCR of the figure and alias matching: TLR1, TLR2, TLR4, TRAF6, MTOR, MST1, ECSIT, MAVS, TIPARP, COX5B, KEAP1, NLRP3, GABARAP, TNF, SIRT3
Candidate Mus musculus genes, from OCR of the figure and alias matching: Tlr1, Tlr2, Tlr4, Traf6, Mtor, Mst1, Ecsit, Mavs, Ifna, Tiparp, Cox5b, Keap1, Nlrp3, Gabarap, Tnf, Sirt3

Caption: Protective and detrimental roles of mitochondrial reactive oxygen species (mtROS) during infection. (A) Majority of mtROS are generated by oxidative phosphorylation (OXPHOS) complexes I and III in macrophages activated through TLR signaling, interferon (IFN)-γ, and microbial infection. Both Mst1 and Mst2 promoted Toll-like receptor (TLR)-mediated assembly of the tumor necrosis factor receptor-associated factor 6–evolutionarily conserved signaling intermediate in Toll pathway (TRAF6-ECSIT) complex, to enhance antibacterial killing effects through mtROS. IFN-γ signaling activates estrogen-related receptor α (ERRα) to enhance antimicrobial clearance through mtROS generation. mtROS are closely related to the pathways of autophagy and inflammasome, both essential in the maintenance of cellular homeostasis and activation of innate host defense. 5′ AMP-activated protein kinase (AMPK) inhibits, but hypoxia-inducible factor (HIF)-1α enhances, the generation of mtROS, thereby influencing innate defense against several pathogenic bacteria. HIF-1α/mTOR signaling drives aerobic glycolysis and reactive oxygen species (ROS) generation; mTOR inhibition leads to the enhancement of mtROS to promote host defense against Trypanosoma cruzi infection. AMPK activation by metformin is beneficial in the clearance of intracellular bacterial infection through phosphorylation of AMPK and mtROS generation. In addition, AMPK is the upstream kinase for ERRα-mediated antimicrobial responses during Mycobacterium tuberculosis (Mtb) infection. During oxidative stress, NRF2 translocates to the nucleus after dissociation from Keap1 to induce the expression of protective antioxidant genes. Mitochondrial antiviral signaling (MAVS) activation results in the expression of COX5B, which inhibit the mtROS to block the MAVS-mediated antiviral signaling. mtROS involvement in antiviral responses is described in the text in details. (B) Uncontrolled mtROS production leads to excessive inflammatory responses, tissue damage, and necrosis, thus detrimental to host defense. Dysregulated activation of NLRP3 inflammasome results in tissue damage and pathological inflammation through mitochondrial dysfunction and mtROS generation. Several host factors [sirtuin 3 (SIRT3), miR-23a, and peroxisome proliferator-activated receptor gamma (PPARγ)] are negative regulators for controlling excessive mtROS generation, thereby coordinating antimicrobial host defense. Excessive ROS production blocks the nuclear translocation and activity of NRF2. The accumulation of mtROS, which is also mediated by sustained endoplasmic reticulum (ER) stress, is detrimental to host defense.
